dotarizine
Bos taurus, Comparative Toxicogenomics Database, MeSH C083946

Effects on cell and tissue processes:
- dotarizine inhibits the reaction [Potassium results in increased catecholamine secretion], in Adrenal Medulla, Chromaffin Cells, Cells, Cultured (PMID 9151946)
